Pathway figure: Genome-Wide Pathway Analysis Reveals Different Signaling Pathways between Secreted Lactoferrin and Intracellular Delta-Lactoferrin
Paper: Genome-Wide Pathway Analysis Reveals Different Signaling Pathways between Secreted Lactoferrin and Intracellular Delta-Lactoferrin. Byungtak Kim, et al. PLoS One. 2013;8(1):e55338. PMC3559342, F3
Automatic matches of the figure's words to Homo sapiens gene names (unchecked): SALL4, RPLP2, FGF17, PRPF19, APBB1, DNTT, TP63, USP8, AVP, FSCN1, CD200, CRHR2, GPR174, ABR

Caption: Highest confidence network of genes displaying altered expression levels in response to secreted sLF in HEK293 cells. According to IPA, the network is relevant to ‘Genetic Disorder, Hematological Disease, Metabolic Disease’. Genes that were upregulated are presented in red, whereas those that were downregulated are presented in green, where the intensity of the color reflects the magnitude of the expression change, as indicated in the scale bar. Each interaction is supported by at least one literature reference, with solid lines representing direct interactions and dashed lines representing indirect interactions.
